Pathway figure: CDK4/6 Inhibitor Resistance in Hormone Receptor-Positive Metastatic Breast Cancer: Translational Research, Clinical Trials, and Future Directions
Paper: CDK4/6 Inhibitor Resistance in Hormone Receptor-Positive Metastatic Breast Cancer: Translational Research, Clinical Trials, and Future Directions. Jin Sun Lee, et al. Int J Mol Sci. 2023 Jul;24(14):11791. PMC10380517, F1

Caption: Signaling pathway of CDK 4/6-Cycle D complex and mechanism of action of CDK 4/6 inhibitors.
